A drug

[Properties]
- Formula: (C19H19N2O2)2. Ca
- Exact mass: 654.2519
- Mol weight: 654.81

[Efficacy]
- Analgesic, Anti-inflammatory, Antipyretic, Antirheumatic, COX inhibitor

[Targets]
- PTGS1 (COX1)
- PTGS2 (COX2)

[Pathways of the targets]
- Arachidonic acid metabolism (hsa00590)

[Interactions]
- CYP inhibition: CYP2C9

[Class]
- Anti-inflammatory
- DG01504  Nonsteroidal anti-inflammatory drug (NSAID)
- DG01947  Anti-inflammatory drug, pyrazolone
- DG01949  Anti-inflammatory drug, phenylbutazone
- Metabolizing enzyme inhibitor
- DG01643  CYP2C9 inhibitor

The drug described above: Phenylbutazone calcium
KEGG drug D08363
Also called: Peralgin (TN)

[Classification]
- Anatomical Therapeutic Chemical (ATC) classification > M MUSCULO-SKELETAL SYSTEM > M01 ANTIINFLAMMATORY AND ANTIRHEUMATIC PRODUCTS > M01A ANTIINFLAMMATORY AND ANTIRHEUMATIC PRODUCTS, NON-STEROIDS > M01AA Butylpyrazolidines > M01AA01 Phenylbutazone
- Anatomical Therapeutic Chemical (ATC) classification > M MUSCULO-SKELETAL SYSTEM > M02 TOPICAL PRODUCTS FOR JOINT AND MUSCULAR PAIN > M02A TOPICAL PRODUCTS FOR JOINT AND MUSCULAR PAIN > M02AA Antiinflammatory preparations, non-steroids for topical use > M02AA01 Phenylbutazone
- Drug groups > Anti-inflammatory > DG01504  Nonsteroidal anti-inflammatory drug (NSAID) > DG01947  Anti-inflammatory drug, pyrazolone > DG01949  Anti-inflammatory drug, phenylbutazone > DG00745  Phenylbutazone
- Drug groups > Metabolizing enzyme inhibitor > DG01643  CYP2C9 inhibitor > DG00745  Phenylbutazone
- Target-based classification of drugs > Enzymes > Oxidoreductases (EC1) > Prostaglandin synthase > PTGS1 (COX1)
- Target-based classification of drugs > Enzymes > Oxidoreductases (EC1) > Prostaglandin synthase > PTGS2 (COX2)
- Drug metabolizing enzymes and transporters [br08309.html] > Drug metabolizing enzymes

[Comment]
- Pyrazolon derivative
- ATC code: M01AA01 M02AA01
- Chemical structure group: DG00745

[Cross-references]
- CAS: 70145-60-7
- PubChem: 96025049
